Organism: Escherichia coli O1:K1 / APEC

Sub-pathway: malonyl-CoA from acetyl-CoA
Step 1 of 1: Acetyl-coenzyme A carboxylase carboxyl transferase subunit alpha, gene accA (Ecok1_01750), UniProt A1A7M9, EC 2.1.3.15
  N(6)-carboxybiotinyl-L-lysyl-[protein] + acetyl-CoA = N(6)-biotinyl-L-lysyl-[protein] + malonyl-CoA [RHEA:54728]
  Location: Cytoplasm
  Function: Component of the acetyl coenzyme A carboxylase (ACC) complex. First, biotin carboxylase catalyzes the carboxylation of biotin on its carrier protein (BCCP) and then the CO(2) group is transferred by the carboxyltransferase to acetyl-CoA to form malonyl-CoA.
  Evidence for the pathway: by sequence model
Step 1 of 1: Acetyl-coenzyme A carboxylase carboxyl transferase subunit beta, gene accD (Ecok1_22110), UniProt A1ADG5, EC 2.1.3.15
  N(6)-carboxybiotinyl-L-lysyl-[protein] + acetyl-CoA = N(6)-biotinyl-L-lysyl-[protein] + malonyl-CoA [RHEA:54728]
  Cofactors: Zn(2+)
  Location: Cytoplasm
  Evidence for the pathway: by sequence model

Pathway: malonyl-CoA biosynthesis (lipid metabolism) in Escherichia coli O1:K1 / APEC.
